Pathway: L-arabinose degradation via L-ribulose
Organism: Yersinia enterocolitica serotype O:8 / biotype 1B (strain NCTC 13174 / 8081)

Class: Carbohydrate degradation

Sub-pathway: D-xylulose 5-phosphate from L-arabinose (bacterial route)
Step 1 of 3: L-arabinose isomerase, gene araA (YE2001), UniProt A1JMB6, EC 5.3.1.4
  beta-L-arabinopyranose = L-ribulose [RHEA:14821]
  Cofactors: Mn(2+)
  Function: Catalyzes the conversion of L-arabinose to L-ribulose.
  Evidence for the pathway: by sequence model
